# HHAT (Protein-cysteine N-palmitoyltransferase HHAT, Q5VTY9), Homo sapiens

Lipid metabolism enzyme curated in SwissLipids (SLP:000001949). Curated reactions: 1.

- hexadecanoyl-CoA + N-terminal L-cysteinyl-[protein] => CoA + H(+) + N-terminal N-hexadecanoyl-L-cysteinyl-[protein] [RHEA:59529]